Regulon: GabR regulon
Organism: Corynebacterium aurimucosum ATCC 700975
Source: RegPrecise 3
Regulator type: Transcription factor
Size: 9 genes in 5 operons
Method: comparative genomics reconstruction; positions are relative to the first gene's start codon
Biological process: Gamma-aminobutyrate utilization
Regulator family: [Other]
Regulator locus tag: cauri_0644, cauri_0645
Regulog: GabR - Corynebacteriaceae

Regulated operons:
- gabR. Sites: AATGGTGAGAAATTGTCCACAAT at -138 (score 5.5); TGGGGATAGAAATTCTGCACGAT at -44 (score 5.2). Genes: gabR (cauri_0644): Predicted transcriptional regulator of gamma-aminobutyrate utilization, COG2508 family.
- gabT2-gabP. Site: TAGGTGCAAAATTTATACACCCT at -96 (score 5.4). Genes: gabT2 (cauri_0646): Gamma-aminobutyrate:alpha-ketoglutarate aminotransferase (EC 2.6.1.19); gabP (cauri_0647): Predicted amino acids permease.
- gabT2-hapE-lipN. Sites: ATCGTGCAGAATTTCTATCCCCA at -207 (score 5.2); ATTGTGGACAATTTCTCACCATT at -113 (score 5.5). Genes: gabT2 (cauri_0643): Gamma-aminobutyrate:alpha-ketoglutarate aminotransferase (EC 2.6.1.19); hapE (cauri_0642): 4-hydroxyacetophenone monooxygenase (EC 1.14.13.84); lipN (cauri_0641): Putative lipase/esterase.
- gabR. Site: AGGGTGTATAAATTTTGCACCTA at -44 (score 5.4). Genes: gabR (cauri_0645): Predicted transcriptional regulator of gamma-aminobutyrate utilization, COG2508 family.
- gabD1-cauri_0648. Site: ATGGGGTGCAACCCATACACACT at -45 (score 4). Genes: gabD1 (cauri_0649): Succinate-semialdehyde dehydrogenase [NADP+] (EC 1.2.1.16); cauri_0648: Hypothetical protein.
